H2az1 (MGI:MGI:1888388)
GO-CAM causal activity model. Organism: Mus musculus.

Other statements:
- H2az1 (located in not Barr body) [sequence orthology: PMID 11331621]
- H2az1 (located in nucleus) [sequence orthology: PMID 11331621]